A glycan

## Properties
  Mass: 2493.3
  Composition: (Gal)6 (GlcNAc)5 (Man)3

Name of this glycan: (Gal)6 (GlcNAc)5 (Man)3
KEGG glycan G11319

## Cross-references
  GlyTouCan: G11402KL
  JCGGDB: JCGG-STR015493

## References
  Takahashi N et al. N-glycan structures from the major glycoproteins of pigeon egg white: predominance of terminal Galalpha(1)Gal. J Biol Chem 276:23230-9 (2001) PMID:11285264
